Relations of Homo sapiens SAT1 in Comparative Toxicogenomics Database, through Pathway Commons
This database curates links between chemicals and genes. Its gene-to-gene pairs are inferred by rule, often only because both genes are linked to the same chemical, so the cited papers may not show a direct effect.

SAT1 controls consumption of spermidine [PMID 21639123].
SAT1 has its expression controlled by INS [PMID 28628672]; NAT10 [PMID 35877022]; NFKBIA [PMID 16637064]; NOG [PMID 27188386]; PPARG [PMID 14506281]; TP53 [PMID 15152939]; TYMS [PMID 15152939].
SAT1 has its state changed by ALDH1A1 [PMID 14506281, 27793605]; ALDH1A2 [PMID 10862743, 12547725, 14506281, 16166285, 16368932, 16818722 and 4 more]; ALDH1A3 [PMID 14506281, 16207763, 16836633, 17473173, 17526768, 18831967 and 1 more]; CYP26A1 [PMID 14506281, 18059332]; CYP26B1 [PMID 14506281, 29379198]; HCAR2 [PMID 14506281, 16386710]; HCAR3 [PMID 14506281, 16386710]; HMOX1 [PMID 14506281, 21660147]; PTGDS [PMID 14506281, 16386710]; PTGS1 [PMID 14506281, 16386710]; RDH10 [PMID 14506281, 16982809]; SDR16C5 [PMID 14506281, 27793605].
SAT1 is affected by (-)-demecolcine [PMID 23649840]; (-)-epigallocatechin 3-gallate [PMID 22079256]; 1-chloro-2,4-dinitrobenzene [PMID 17374397]; 1-methylphenanthrene [PMID 17690111]; 17beta-estradiol [PMID 19167446, 23019147, 28711546, 31614463, 32145629]; 17beta-hydroxy-5alpha-androstan-3-one [PMID 29581250]; 2,3,7,8-tetrachlorodibenzodioxine [PMID 19684285, 21215274, 22903824]; 3,3',4,4',5-pentachlorobiphenyl [PMID 21703328]; 3-isobutyl-1-methyl-7H-xanthine [PMID 28628672]; 4-(ethoxymethylene)-2-phenyloxazol-5-one [PMID 17374397]; 5-aza-2'-deoxycytidine [PMID 17145863, 23300844]; 5-fluorouracil [PMID 15152939, 16510598, 16557594, 16637064, 17237273, 21814787]; Arsenic Trioxide [PMID 15894607]; Cinobufagin [PMID 35447139]; Copper [PMID 20971185, 24690739]; Didecyldimethylammonium [PMID 32763356]; Enterolactone [PMID 19167446]; ICI D1694 [PMID 15152939]; Lactic Acid [PMID 30851411]; Licochalcone B [PMID 33647349]; N(1),N(12)-diethylspermine [PMID 21814787]; N(alpha)-methyl-L-tryptophan [PMID 31054353]; N-acetyl-L-cysteine [PMID 18723479]; Polystyrenes [PMID 25102311]; Resveratrol [PMID 19371625].
SAT1 is affected by S-(1,2-dichlorovinyl)-L-cysteine [PMID 35811015]; Selenium [PMID 19244175]; Vincristine [PMID 23649840]; Vitamin E [PMID 19244175]; acetylsalicylic acid [PMID 16262603]; actinomycin D [PMID 16637064]; aflatoxin B1 [PMID 21641981, 33354967]; all-trans-retinoic acid [PMID 14506281, 15498508, 15894607, 16129123, 16249480, 23724009 and 1 more]; alpha phellandrene [PMID 25075043]; antimycin A [PMID 33512557]; aristolochic acid A [PMID 33212167]; atrazine [PMID 22378314]; belinostat [PMID 19606018, 26272509, 27188386]; benzo[a]pyrene [PMID 16269432, 17690111, 19770486, 21632981, 21839799, 22316170 and 4 more]; benzo[a]pyrene diol epoxide I [PMID 19150397, 20382639, 26238291]; benzo[b]fluoranthene [PMID 17690111]; bis(2-ethylhexyl) phthalate [PMID 31163220]; bisphenol A [PMID 25181051, 26063408, 29718440, 30816183, 30903817, 32145629 and 3 more]; cadmium atom [PMID 21172416]; cadmium dichloride [PMID 18804290, 25596134]; cadmium sulfate [PMID 12064557]; carbamazepine [PMID 24752500, 25979313]; chloroacetaldehyde [PMID 25596134]; chloropicrin [PMID 26352163]; cisplatin [PMID 19561079, 21858171, 23300844, 27594783].
SAT1 is affected by cobalt dichloride [PMID 19376846]; copper(II) oxide [PMID 22077320]; copper(II) sulfate [PMID 19549813]; coumestrol [PMID 19167446]; crocidolite asbestos [PMID 18687144]; cycloheximide [PMID 16637064]; cyclosporin A [PMID 20106945, 25562108, 25596134]; dexamethasone [PMID 28628672]; diallyl trisulfide [PMID 34995734]; dibenz[a,h]anthracene [PMID 17690111]; dibenzo[a,l]pyrene [PMID 17690111]; diclofenac [PMID 24752500]; dicrotophos [PMID 28302478]; diethylstilbestrol [PMID 19371625]; diquat [PMID 21172416]; disulfiram [PMID 24690739]; dorsomorphin [PMID 27188386]; doxorubicin [PMID 29803840]; elesclomol [PMID 18723479]; ethyl methanesulfonate [PMID 23649840]; eugenol [PMID 17374397]; fluoranthene [PMID 17690111]; folic acid [PMID 17868486, 24657277]; formaldehyde [PMID 23649840]; gemcitabine [PMID 17039268].
SAT1 is affected by genistein [PMID 19371625]; hydrogen peroxide [PMID 20044591]; ibuprofen [PMID 16262603, 25596134]; indometacin [PMID 16262603, 28628672, 36868495]; irinotecan [PMID 15152939]; iron dichloride [PMID 35984750]; lead(0) [PMID 28903495]; leflunomide [PMID 28988120]; lipopolysaccharide [PMID 35811015]; lucanthone [PMID 21148553]; mercury dibromide [PMID 26272509, 27188386]; methoctramine tetrahydrochloride [PMID 19576191]; methotrexate [PMID 24657277]; methyl methanesulfonate [PMID 23649840]; methylisothiazolinone [PMID 31629900]; methylmercury chloride [PMID 28001369]; nickel sulfate [PMID 16780908, 17374397]; oxaliplatin [PMID 15152939, 16510598, 17237273]; ozone [PMID 35430440]; p-chloromercuribenzoic acid [PMID 26272509, 27188386]; panobinostat [PMID 26272509, 27188386]; paracetamol [PMID 17562736, 21420995, 25458485, 29067470, 33387578]; perfluorooctane-1-sulfonic acid [PMID 32588087]; phenethyl isothiocyanate [PMID 26678675]; phenobarbital [PMID 19159669].
SAT1 is affected by phenylmercury acetate [PMID 26272509, 27188386]; piroxicam [PMID 21858171]; potassium chromate [PMID 22079256]; quercetin [PMID 21632981]; quercitrin [PMID 25193878]; rotenone [PMID 33512557]; senecionine [PMID 26100227]; silicon dioxide [PMID 25895662]; sulforaphane [PMID 26833863]; sulindac [PMID 14506281, 16262603]; sulindac sulfone [PMID 14506281, 16262603]; sunitinib [PMID 31533062]; tamibarotene [PMID 15498508]; temozolomide [PMID 31758290]; tert-butyl hydroperoxide [PMID 15336504]; thapsigargin [PMID 22378314, 29453283]; trichostatin A [PMID 15901671, 19606018, 24935251, 26272509, 27188386, 28542535]; tunicamycin [PMID 22378314]; valproic acid [PMID 15901671, 23179753, 24383497, 24935251, 26272509, 27188386 and 1 more]; vorinostat [PMID 26272509, 27188386]; zearalenone [PMID 19371625].
SAT1 is in a complex with NFKB1; PPARG; RELA.